Extracellular vesicles produced by the human commensal gut bacterium Bacteroides thetaiotaomicron affect host immune pathways in a cell‐type specific manner that are altered in inflammatory bowel disease
Extracellular vesicles produced by the human commensal gut bacterium Bacteroides thetaiotaomicron affect host immune pathways in a cell‐type specific manner that are altered in inflammatory bowel disease. Lejla Gul, et al. J Extracell Vesicles. 2022 Jan;11(1):e12189. PMC8783345, F4

TLR pathway in DCs. Edges between nodes represent protein‐protein interactions. Figures have been created with Cytoscape (Shannon et al., )

Possible Homo sapiens genes, matched automatically to the figure's text: AN, TW, RELA, AR
